# Srd5a2, steroid-5-alpha-reductase, alpha polypeptide 2 (3-oxo-5 alpha-steroid delta 4-dehydrogenase alpha 2) (Rattus norvegicus)

Lipid-related gene in the LIPID MAPS Proteome Database (LMP012716). Gene ID 64677. UniProt P31214.

Synonyms: S5AR 2;
Alternate names: 3-oxo-5-alpha-steroid 4-dehydrogenase 2; SR type 2; 5 alpha-SR2; steroid 5-alpha-reductase 2;
Map Location: 6q13
EC Number: 1.3.1.22
Summary: enzyme which converts testosterone to dihydrotestosterone (DHT); also acts on progesterone and corticosterone; plays a central role in sexual differentiation and androgen physiology [RGD, Feb 2006]
Biophysicochemical Properties: Kinetic parameters: KM=74 nM for testosterone ; KM=42 nM for progesterone ; KM=170 nM for androstenedione ; KM=376 nM for corticosterone ; KM=11.2 uM for cortisol ; Vmax=0.5 nmol/min/mg enzyme ; pH dependence: Optimally active at acidic pHs. ;
Catalytic Activity: A 3-oxo-5-alpha-steroid + NADP(+) = a 3-oxo- Delta(4)-steroid + NADPH
Function: Converts testosterone (T) into 5-alpha- dihydrotestosterone (DHT) and progesterone or corticosterone into their corresponding 5-alpha-3-oxosteroids. It plays a central role in sexual differentiation and androgen physiology (By similarity)
Similarity: Belongs to the steroid 5-alpha reductase family
Subcellular Location: Microsome membrane; Multi-pass membrane protein. Endoplasmic reticulum membrane ; Multi-pass membrane protein .
Tissue Specificity: Expressed in high levels in the prostate and many other androgen-sensitive tissues
KEGG pathways: Prostate cancer; Steroid hormone biosynthesis
GO function: 3-oxo-5-alpha-steroid 4-dehydrogenase activity (IDA); amide binding (IPI); cholestenone 5-alpha-reductase activity (IEA)
GO process: androgen biosynthetic process (IDA); androgen metabolic process (IDA); biphenyl metabolic process (IEP); bone development (IEP); cell differentiation (IEA); dibenzo-p-dioxin metabolic process (IEP); female genitalia development (IEP); hippocampus development (IEP); hypothalamus development (IEP); male genitalia development (IEP); male gonad development (IEP); phthalate metabolic process (IEP); response to drug (IEP); response to follicle-stimulating hormone (IEP); response to nutrient levels (IEP); response to organic cyclic compound (IEP); response to organic substance (IDA); response to peptide hormone (IDA); response to steroid hormone (IEP); response to testosterone (IEP); sex differentiation (TAS); steroid biosynthetic process (IDA); steroid catabolic process (IDA)
GO component: cell body fiber (IDA); cytoplasm (IDA); endoplasmic reticulum (IEA); integral component of membrane (IEA); neuronal cell body (IDA)
Domains: 3-oxo-5-alpha-steroid 4-dehydrogenase; 3-oxo-5-alpha-steroid 4-dehydrogenase, C-terminal